# (4R,5S)-4,5,6-Trihydroxy-2,3-dioxohexanoate + H2O <=> L-Lyxonate + CO2
KEGG reaction R04784

Equation:
(4R,5S)-4,5,6-Trihydroxy-2,3-dioxohexanoate + H2O <=> L-Lyxonate + CO2

Compounds:
* H2O (C00001, H2O)
* CO2 (C00011, CO2)
* (4R,5S)-4,5,6-Trihydroxy-2,3-dioxohexanoate (C04575, C6H8O7)
* L-Lyxonate (C05412, C5H10O6)

Substrate-product pairs:
* (4R,5S)-4,5,6-Trihydroxy-2,3-dioxohexanoate / L-Lyxonate (RC01170)

Pathways:
* Pentose and glucuronate interconversions (map00040)
* Ascorbate and aldarate metabolism (map00053)
* Metabolic pathways (map01100)

Enzymes:
* (EC 4.1.1.-)

Comment:
* see R04515
